MSMO1 (Homo sapiens): relations recorded in Recon X
These relations were computed from reaction records, so a cited paper may support only one of the underlying steps.

MSMO1 catalyses a step that follows the step catalysed by ACAA1 [PMID 7946524, 11969204]; ACAA2 [PMID 7946524, 11969204]; HADHB [PMID 7946524, 11969204]; MYO5B [PMID 7946524, 11969204]; NSDHL [PMID 10710235, 12829805, 14506130]; TM7SF2 [PMID 16784888].
MSMO1 catalyses a step that precedes the step catalysed by HSD17B4 [PMID 12829805]; NSDHL [PMID 240818, 4401584, 7228857, 8663358, 10710235, 12829805 and 1 more].
MSMO1 controls consumption of 14-demethyllanosterol.
MSMO1 controls production of zymosterol intermediate 2.